Impact of Sexual Activity on the Risk of Male Genital Tumors: A Systematic Review of the Literature
Impact of Sexual Activity on the Risk of Male Genital Tumors: A Systematic Review of the Literature. Felice Crocetto, et al. Int J Environ Res Public Health. 2021 Aug;18(16):8500. PMC8392571, F4

Molecular mechanisms of HPV-induced carcinogenesis. E6 and E7 bind and inactivate the p53 pathway, and pRb, p21, p27, p107, and p130 tumor suppressor gene products. This leads to cell cycle disregulation and carcinogenesis. HPV: human papillomavirus.
